Reaction: Unknown + beta-D-galactose = C6-4-Nitrobenzo-2-oxa-1,3-diazole-galactosylceramide + H2O
Not balanced or not checked.
Compounds:
- Unknown (MNXM1104963; sabiorkM:7)
- beta-D-galactose (MNXM112; chebi:27667), C6H12O6, charge 0, SMILES OC[C@H]1O[C@@H](O)[C@H](O)[C@@H](O)[C@H]1O
- C6-4-Nitrobenzo-2-oxa-1,3-diazole-galactosylceramide (MNXM167367; sabiorkM:27522)
- H2O (WATER; mnx:WATER), H2O, charge 0, SMILES [H]O[H]

The same reaction in each source database:
- SABIO-RK: H2O + C6-4-Nitrobenzo-2-oxa-1,3-diazole-galactosylceramide = Unknown + beta-D-Galactose

Names: beta-glucosidase
EC numbers: 3.2.1.21 (beta-glucosidase)
Source identifiers: SABIO-RK 12279
MetaNetX MNXR131190
